glycogen phosphorylase
KEGG ortholog K00688
Symbol: PYG, glgP
EC: 2.4.1.1

Reactions catalysed:
  Starch + Orthophosphate <=> Amylose + D-Glucose 1-phosphate (R02111)

Pathways:
  Starch and sucrose metabolism (map00500)
  Metabolic pathways (map01100)
  Biosynthesis of secondary metabolites (map01110)
  Biofilm formation - Escherichia coli (map02026)
  Necroptosis (map04217)
  Insulin signaling pathway (map04910)
  Glucagon signaling pathway (map04922)
  Insulin resistance (map04931)

Modules:
  Glycogen degradation, glycogen => glucose-6P (M00855)

Diseases:
  Glycogen storage disease (H00069)
  Hepatic glycogen storage disease (H01760)
  Muscle glycogen storage disease (H01762)
  Glycogen storage disease type V (H01943)
  Glycogen storage disease type VI (H01944)

Functional classification:
  Enzymes > 2. Transferases > 2.4  Glycosyltransferases > 2.4.1  Hexosyltransferases > 2.4.1.1  glycogen phosphorylase

Genes in model organisms:
  Homo sapiens (human): PYGB, PYGL, PYGM
  Mus musculus (house mouse): Pygb, Pygl, Pygm
  Drosophila melanogaster (fruit fly): Glyp
  Caenorhabditis elegans (nematode): pygl-1
  Saccharomyces cerevisiae (budding yeast): GPH1
  Arabidopsis thaliana (thale cress): PHS1, PHS2
  Escherichia coli K-12 MG1655: malP, glgP
  Bacillus subtilis subsp. subtilis 168: glgP
  Rattus norvegicus (rat): Pygm, Pygb, Pygl
  Danio rerio (zebrafish): pygmb, pygb, pygl, pygma
  Oryza sativa japonica (Japanese rice): 4324810, 4334171
  Mycobacterium tuberculosis H37Rv: glgP
  Pseudomonas aeruginosa PAO1: glgP
  Synechocystis sp. PCC 6803: glgP

Cross-references:
  COG: COG0058
  GO: 0008184
  CAZy: GT35

References:
  Newgard CB et al. Sequence analysis of the cDNA encoding human liver glycogen phosphorylase reveals tissue-specific codon usage. Proc Natl Acad Sci U S A 83:8132-6 (1986) PMID:2877458
